Phospholipid biosynthesis
Organism: Homo sapiens
Source: UniProt keyword, keyword

Members (46):
- ABHD5, AGPAT1, AGPAT2, AGPAT3, AGPAT4, AGPAT5, CDIPT, CDS1, CDS2, CEPT1, CHKA, CHKB, CHPT1, CRLS1, ETNK1, ETNK2, GPAM, GPAT2, GPAT3, GPAT4, ISYNA1, LCLAT1, LPCAT1, LPCAT2, LPCAT3, LPCAT4, LPGAT1, MBOAT1, MBOAT2, MBOAT7, PCYT1A, PCYT1B, PCYT2, PEMT, PGS1, PISD, PNPLA3, PTDSS1, PTDSS2, PTPMT1, SELENOI, SERAC1, SERINC1, SERINC4, SERINC5, TAMM41